perfluorooctane sulfonic acid (part 3 of 4)
Homo sapiens, Comparative Toxicogenomics Database, MeSH C076994

- [SLC51A protein binds to SLC51B protein] which results in increased transport of perfluorooctane sulfonic acid (PMID 26001962)
- [perfluorooctanoic acid co-treated with perfluorooctane sulfonic acid co-treated with perfluorohexanesulfonic acid] results in increased expression of SLC5A1 mRNA (PMID 38603627)
- SLCO1B1 protein results in increased transport of perfluorooctane sulfonic acid (PMID 28013215)
- SLCO1B3 protein results in increased transport of perfluorooctane sulfonic acid (PMID 28013215)
- SLCO2B1 protein results in increased transport of perfluorooctane sulfonic acid (PMID 28013215)
- [perfluorooctanoic acid co-treated with perfluorooctane sulfonic acid co-treated with perfluorohexanesulfonic acid] results in decreased expression of SMCR2 mRNA (PMID 38603627)
- [perfluorooctanoic acid co-treated with perfluorooctane sulfonic acid co-treated with perfluorohexanesulfonic acid] results in increased expression of SNORD3A mRNA (PMID 38603627)
- [bisphenol S co-treated with perfluorooctane sulfonic acid] results in decreased expression of SOX2 mRNA (PMID 37834465)
- [perfluorooctanoic acid co-treated with perfluorooctane sulfonic acid co-treated with perfluorohexanesulfonic acid] results in increased expression of STAR protein (PMID 38603627)
- [perfluorooctanoic acid co-treated with perfluorooctane sulfonic acid co-treated with perfluorohexanesulfonic acid] results in decreased expression of TAS1R1 mRNA (PMID 38603627)
- [bisphenol S co-treated with perfluorooctane sulfonic acid] results in decreased expression of TET1 mRNA (PMID 37834465)
- [bisphenol A co-treated with bisphenol S co-treated with perfluorooctanoic acid co-treated with perfluorooctane sulfonic acid] results in increased expression of TET3 mRNA (PMID 37834465)
- perfluorooctane sulfonic acid inhibits the reaction [Estradiol results in increased expression of TFF1 mRNA] (PMID 33111528)
- perfluorooctane sulfonic acid promotes the reaction [Estradiol results in increased expression of TFF1 mRNA] (PMID 26234195)
- perfluorooctane sulfonic acid binds to and results in decreased activity of THRA protein (PMID 33049310)
- perfluorooctane sulfonic acid binds to and results in decreased activity of THRB protein (PMID 33049310)
- [perfluorooctanoic acid co-treated with perfluorooctane sulfonic acid co-treated with perfluorohexanesulfonic acid] results in decreased expression of TIGIT mRNA (PMID 38603627)
- Mifepristone inhibits the reaction [[perfluorooctane sulfonic acid co-treated with Lipopolysaccharides] results in decreased expression of TNF protein] (PMID 36113621)
- [perfluorooctane sulfonic acid co-treated with Lipopolysaccharides] results in decreased expression of TNF protein (PMID 36113621)
- perfluorooctane sulfonic acid inhibits the reaction [Lipopolysaccharides results in increased expression of TNF mRNA] (PMID 21075133)
- perfluorooctane sulfonic acid inhibits the reaction [Lipopolysaccharides results in increased secretion of TNF protein] (PMID 21075133)
- [perfluorooctanoic acid co-treated with perfluorooctane sulfonic acid co-treated with perfluorohexanesulfonic acid] results in decreased expression of TPH2 mRNA (PMID 38603627)
- [perfluorooctanoic acid co-treated with perfluorooctane sulfonic acid co-treated with perfluorohexanesulfonic acid] results in decreased expression of TREM1 mRNA (PMID 38603627)
- perfluorooctane sulfonic acid results in decreased expression of and results in decreased secretion of TSHB protein (PMID 19750101)
- [perfluorooctanoic acid co-treated with perfluorooctane sulfonic acid co-treated with perfluorohexanesulfonic acid] results in decreased expression of TSPO2 mRNA (PMID 38603627)
- perfluorooctane sulfonic acid affects the reaction [Thyroxine binds to TTR protein] (PMID 27528273)
- perfluorooctane sulfonic acid inhibits the reaction [Thyroxine binds to TTR protein] (PMID 31077750, 39365753)
- [perfluorooctane sulfonic acid co-treated with perfluorooctanoic acid co-treated with perfluorohexanesulfonic acid] results in increased expression of UGT1A1 mRNA (PMID 38117326)
- [perfluorooctane sulfonic acid co-treated with perfluorooctanoic acid co-treated with perfluoro-n-nonanoic acid co-treated with perfluorohexanesulfonic acid] results in decreased expression of UGT1A1 mRNA (PMID 38117326)
- [perfluorooctanoic acid co-treated with perfluorooctane sulfonic acid co-treated with perfluorohexanesulfonic acid] results in increased expression of UNC13C mRNA (PMID 38603627)
- [perfluorooctanoic acid co-treated with perfluorooctane sulfonic acid co-treated with perfluorohexanesulfonic acid] results in decreased expression of XKR5 mRNA (PMID 38603627)

Effects on cell and tissue processes:
- 3-methyladenine inhibits the reaction [perfluorooctane sulfonic acid results in increased activation of cysteine-type endopeptidase activity involved in apoptotic process], in Hep G2 Cells (PMID 27413105)
- ATG5 affects the reaction [perfluorooctane sulfonic acid results in increased activation of cysteine-type endopeptidase activity involved in apoptotic process], in Hep G2 Cells (PMID 27413105)
- perfluorooctane sulfonic acid results in increased activation of cysteine-type endopeptidase activity involved in apoptotic process, in Hep G2 Cells (PMID 27413105)
- [perfluorooctane sulfonic acid results in increased positive regulation of autophagy] which results in increased activation of cysteine-type endopeptidase activity involved in apoptotic process, in Hep G2 Cells (PMID 27413105)
- [perfluorooctane sulfonic acid results in decreased adiponectin secretion] which results in decreased secretion of ADIPOQ protein, in Serum (PMID 31216000)
- perfluorooctane sulfonic acid results in increased adipose tissue development, in Body Regions (PMID 27352404)
- perfluorooctane sulfonic acid results in decreased aerobic respiration, in Macrophages, Cell Line, Mitochondria (PMID 34006824)
- perfluorooctane sulfonic acid results in increased AIM2 inflammasome complex, in Macrophages, Cell Line (PMID 34006824)
- perfluorooctane sulfonic acid affects amino acid biosynthetic process, in Fetal Blood (PMID 32634666)
- perfluorooctane sulfonic acid results in increased animal organ development, in Abdomen (PMID 34500361)
- perfluorooctane sulfonic acid results in increased apoptotic DNA fragmentation, in Semen (PMID 31841032)
- Acetylcysteine inhibits the reaction [perfluorooctane sulfonic acid results in increased apoptotic process], in A549 Cells (PMID 22976841)
- perfluorooctane sulfonic acid inhibits the reaction [Vincristine results in increased apoptotic process], in Blood, Cell Line, Tumor (PMID 36181250)
- perfluorooctane sulfonic acid results in increased apoptotic process, in Liver, Cell Line, Transformed (PMID 24301089)
- perfluorooctane sulfonic acid results in increased apoptotic process, in A549 Cells (PMID 22976841)
- [perfluorooctanoic acid co-treated with perfluorooctane sulfonic acid co-treated with Dichlorodiphenyl Dichloroethylene co-treated with 2,4,5,2',4',5'-hexachlorobiphenyl co-treated with Hexachlorobenzene] affects ATP metabolic process, in Granulosa Cells, Cell Line, Transformed (PMID 34311058)
- [[perfluorooctanoic acid co-treated with perfluorooctane sulfonic acid co-treated with Dichlorodiphenyl Dichloroethylene co-treated with 2,4,5,2',4',5'-hexachlorobiphenyl co-treated with Hexachlorobenzene] affects ATP metabolic process] which results in increased abundance of Adenosine Triphosphate, in Granulosa Cells, Cell Line, Transformed (PMID 34311058)
- perfluorooctane sulfonic acid results in decreased autophagy of mitochondrion, in Hep G2 Cells, Mitochondria, Liver (PMID 27413105)
- perfluorooctane sulfonic acid affects behavior (PMID 25567242)
- perfluorooctane sulfonic acid affects bile acid biosynthetic process, in Liver, Cell Line, Tumor (PMID 32253466)
- [perfluorooctane sulfonic acid affects bile acid biosynthetic process] which results in decreased abundance of and results in decreased secretion of Taurochenodeoxycholic Acid, in Liver, Cell Line, Tumor (PMID 32253466)
- [perfluorooctane sulfonic acid affects bile acid biosynthetic process] which results in decreased secretion of Glycochenodeoxycholic Acid, in Liver, Cell Line, Tumor (PMID 32253466)
- [Fluorocarbons results in increased abundance of perfluorooctane sulfonic acid] which results in decreased bone mineralization, in Femur (PMID 35750749)
- perfluorooctane sulfonic acid inhibits the reaction [[Dexamethasone co-treated with Ascorbic Acid co-treated with beta-glycerophosphoric acid] results in increased bone mineralization], in Bone Marrow, Mesenchymal Stem Cells, Cells, Cultured (PMID 30738844)
- perfluorooctane sulfonic acid results in decreased bone mineralization, in Femur Neck (PMID 26058082)
- perfluorooctane sulfonic acid results in decreased bone mineralization, in Femur (PMID 26058082)
- perfluorooctane sulfonic acid results in decreased cardiac muscle cell contraction, in Pluripotent Stem Cells, Cell Line, Embryoid Bodies (PMID 36116746)
- [[perfluorooctane sulfonic acid affects regulation of actin filament organization] which results in decreased cell adhesion] which results in decreased establishment of Sertoli cell barrier, in Sertoli Cells, Actin Cytoskeleton (PMID 29150642)
- [[perfluorooctane sulfonic acid affects regulation of microtubule cytoskeleton organization] which results in decreased cell adhesion] which results in decreased establishment of Sertoli cell barrier, in Sertoli Cells, Microtubules (PMID 29150642)
- PTK2 protein mutant form inhibits the reaction [[[perfluorooctane sulfonic acid affects regulation of actin filament organization] which results in decreased cell adhesion] which results in decreased establishment of Sertoli cell barrier], in Sertoli Cells, Actin Cytoskeleton (PMID 29150642)
- PTK2 protein mutant form inhibits the reaction [[[perfluorooctane sulfonic acid affects regulation of microtubule cytoskeleton organization] which results in decreased cell adhesion] which results in decreased establishment of Sertoli cell barrier], in Sertoli Cells, Microtubules (PMID 29150642)
- IGF1R protein affects the reaction [[perfluorooctanoic acid co-treated with perfluorooctane sulfonic acid co-treated with Dichlorodiphenyl Dichloroethylene co-treated with 2,4,5,2',4',5'-hexachlorobiphenyl co-treated with Hexachlorobenzene] results in increased cell chemotaxis], in Ovary, Cell Line, Tumor, Spheroids, Cellular (PMID 33571556)
- perfluorooctane sulfonic acid results in increased cell chemotaxis, in Breast, Epithelial Cells, Cell Line (PMID 32700164)
- [perfluorooctanoic acid co-treated with perfluorooctane sulfonic acid co-treated with Dichlorodiphenyl Dichloroethylene co-treated with 2,4,5,2',4',5'-hexachlorobiphenyl co-treated with Hexachlorobenzene] results in increased cell chemotaxis, in Ovary, Cell Line, Tumor, Spheroids, Cellular (PMID 33571556)
- perfluorooctane sulfonic acid results in increased cell death, in Liver, Cell Line, Transformed (PMID 24301089)
- [perfluorooctanoic acid co-treated with perfluorooctane sulfonic acid co-treated with perfluorodecanoic acid co-treated with perfluoro-n-nonanoic acid co-treated with perfluorohexanesulfonic acid co-treated with perfluoroundecanoic acid] results in decreased cell death, in Bone and Bones, Cell Line, Tumor (PMID 26599974)
- Acetylcysteine inhibits the reaction [perfluorooctane sulfonic acid results in decreased cell growth], in A549 Cells (PMID 22976841)
- Fulvestrant inhibits the reaction [perfluorooctane sulfonic acid promotes the reaction [Estradiol results in increased cell growth]], in Breast, Cell Line, Tumor (PMID 26234195)
- perfluorooctane sulfonic acid promotes the reaction [Estradiol results in increased cell growth], in Breast, Cell Line, Tumor (PMID 26234195)
- perfluorooctane sulfonic acid results in decreased cell growth, in A549 Cells (PMID 22976841)
- U 0126 inhibits the reaction [perfluorooctane sulfonic acid promotes the reaction [Estradiol results in increased cell growth]], in Breast, Cell Line, Tumor (PMID 26234195)
- perfluorooctane sulfonic acid results in increased cell migration, in Breast, Epithelial Cells, Cell Line (PMID 29063134, 32700164)
- perfluorooctane sulfonic acid results in increased cell migration, in Ovary, Cell Line, Tumor (PMID 33571556)
- [perfluorooctanoic acid co-treated with perfluorooctane sulfonic acid co-treated with Dichlorodiphenyl Dichloroethylene co-treated with 2,4,5,2',4',5'-hexachlorobiphenyl co-treated with Hexachlorobenzene] results in increased cell migration, in Ovary, Cell Line, Tumor (PMID 33571556)
- [bisphenol A co-treated with bisphenol S co-treated with perfluorooctane sulfonic acid co-treated with perfluorooctanoic acid] results in increased cell population proliferation, in Fetus, Membranes, Mesenchymal Stem Cells, Cells, Cultured (PMID 37834465)
- [bisphenol S co-treated with perfluorooctane sulfonic acid] results in decreased cell population proliferation, in Fetus, Membranes, Mesenchymal Stem Cells, Cells, Cultured (PMID 37834465)
- [bisphenol S co-treated with perfluorooctane sulfonic acid] results in decreased cell population proliferation, in Amniotic Fluid, Stem Cells, Cells, Cultured (PMID 37834465)
- Fulvestrant affects the reaction [perfluorooctane sulfonic acid results in increased cell population proliferation], in Breast, Epithelial Cells, Cell Line (PMID 29063134)
- perfluorooctane sulfonic acid promotes the reaction [Estradiol results in increased cell population proliferation], in Breast, Cell Line, Tumor (PMID 26234195)
- perfluorooctane sulfonic acid results in increased cell population proliferation, in Breast, Epithelial Cells, Cell Line (PMID 29063134, 32700164)
- perfluorooctane sulfonic acid results in increased cell population proliferation, in Fetus, Membranes, Mesenchymal Stem Cells, Cells, Cultured (PMID 37834465)
- perfluorooctane sulfonic acid results in increased cell population proliferation, in Amniotic Fluid, Stem Cells, Cells, Cultured (PMID 37834465)
- [3-(6-isobutyl-9-methoxy-1,4-dioxo-1,2,3,4,6,7,12,12a-octahydropyrazino(1',2'-1,6)pyrido(3,4-b)indol-3-yl)propionic acid tert-butyl ester results in increased susceptibility to perfluorooctane sulfonic acid] which results in decreased cellular metabolic process, in Trophoblasts, Cell Line, Tumor (PMID 30610963)
- [anandamide results in increased susceptibility to perfluorooctane sulfonic acid] which results in decreased cellular metabolic process, in Trophoblasts, Cell Line, Tumor (PMID 30610963)
- [bisphenol A co-treated with 2,4,5,2',4',5'-hexachlorobiphenyl co-treated with Benzo(a)pyrene co-treated with perfluorooctane sulfonic acid] results in decreased cellular metabolic process, in Granulosa Cells, Cell Line (PMID 34929288)
- perfluorooctane sulfonic acid affects cellular metabolic process, in Liver, Cell Line, Tumor (PMID 32253466, 38117326)
- perfluorooctane sulfonic acid affects cellular metabolic process, in Insulin-Secreting Cells, Cell Line, Tumor (PMID 35457000)
- [perfluorooctane sulfonic acid co-treated with perfluorooctanoic acid co-treated with perfluorohexanesulfonic acid] results in increased cellular metabolic process, in Liver, Cell Line, Tumor (PMID 38117326)
- [perfluorooctane sulfonic acid co-treated with perfluorooctanoic acid co-treated with perfluoro-n-nonanoic acid co-treated with perfluorohexanesulfonic acid] results in increased cellular metabolic process, in Liver, Cell Line, Tumor (PMID 38117326)
- perfluorooctane sulfonic acid inhibits the reaction [Vincristine results in decreased cellular metabolic process], in Blood, Cell Line, Tumor (PMID 36181250)
- perfluorooctane sulfonic acid results in decreased cellular metabolic process, in Stem Cells, Hepatocytes (PMID 31809754)
- perfluorooctane sulfonic acid results in decreased cellular metabolic process, in Lymphoid Tissue, Cell Line, Tumor (PMID 36326898)
- perfluorooctane sulfonic acid results in decreased cellular metabolic process, in Hep G2 Cells (PMID 35999056)
- perfluorooctane sulfonic acid results in decreased cellular metabolic process, in B-Lymphocytes, Cell Line, Tumor (PMID 38549690)
- perfluorooctane sulfonic acid results in decreased cellular metabolic process, in Jurkat Cells (PMID 38549690)
- [perfluorooctane sulfonic acid results in decreased susceptibility to Vincristine] inhibits the reaction [Vincristine results in decreased cellular metabolic process], in Blood, Cell Line, Tumor (PMID 36181250)
- [perfluorooctanoic acid co-treated with perfluorooctane sulfonic acid co-treated with Dichlorodiphenyl Dichloroethylene co-treated with 2,4,5,2',4',5'-hexachlorobiphenyl co-treated with Hexachlorobenzene] results in increased cellular metabolic process, in Granulosa Cells, Cell Line, Transformed, Mitochondria (PMID 34311058)
- perfluorooctane sulfonic acid results in increased cellular response to DNA damage stimulus, in Spleen, Lymphocytes, Cell Line (PMID 19591892)
- [perfluorooctane sulfonic acid results in increased ceramide metabolic process] which results in increased abundance of Ceramides, in Liver (PMID 34627976)
- perfluorooctane sulfonic acid results in increased cholesterol biosynthetic process, in Plasma (PMID 20123614)
- perfluorooctane sulfonic acid affects cholesterol efflux, in Liver, Cell Line, Tumor, Extracellular Fluid (PMID 32253466)
- [perfluorooctane sulfonic acid affects cholesterol efflux] which results in increased secretion of Cholesterol, in Liver, Cell Line, Tumor, Extracellular Fluid (PMID 32253466)
- perfluorooctane sulfonic acid affects cholesterol homeostasis, in Serum (PMID 20819969, 23685825)
- perfluorooctane sulfonic acid affects cholesterol homeostasis, in Blood (PMID 23441227)
- [perfluorooctane sulfonic acid affects cholesterol homeostasis] which results in increased abundance of Cholesterol, in Serum (PMID 36174755)
- [perfluorooctane sulfonic acid affects cholesterol homeostasis] which results in increased abundance of Cholesterol, LDL, in Serum (PMID 36174755)
- perfluorooctane sulfonic acid affects cholesterol metabolic process, in Serum (PMID 19846564, 32971418)
- perfluorooctane sulfonic acid affects cholesterol metabolic process, in Liver, Cell Line (PMID 32588087)
- [perfluorooctane sulfonic acid affects cholesterol metabolic process] which affects the abundance of Cholesterol, in Serum (PMID 36069575)
- [perfluorooctane sulfonic acid affects cholesterol metabolic process] which affects the abundance of Cholesterol, LDL, in Serum (PMID 33993001)
- [perfluorooctane sulfonic acid affects cholesterol metabolic process] which results in decreased abundance of Cholesterol, in Liver, Cell Line (PMID 32588087)
- perfluorooctane sulfonic acid affects circadian rhythm, in Blood, Cell Line, Tumor (PMID 36181250)
- perfluorooctane sulfonic acid affects cognition, in Brain (PMID 32272335)
- [perfluorooctane sulfonic acid results in decreased cortisol secretion] which results in decreased abundance of Hydrocortisone, in Fetal Blood (PMID 27219028)
- [perfluorooctane sulfonic acid results in increased cytokine production involved in inflammatory response] which results in increased expression of and results in increased secretion of IL1B protein, in Blood (PMID 34500361)
- perfluorooctane sulfonic acid inhibits the reaction [Hydrocortisone results in increased decidualization], in Endometrium, Stromal Cells, Cells, Cultured (PMID 27288094)
- perfluorooctane sulfonic acid results in decreased decidualization, in Endometrium, Stromal Cells, Cells, Cultured (PMID 27288094)
- [perfluorooctane sulfonic acid results in increased dehydroepiandrosterone secretion] which results in increased abundance of Dehydroepiandrosterone, in Fetal Blood (PMID 27219028)
- perfluorooctane sulfonic acid results in decreased developmental process involved in reproduction (PMID 34171588)
- perfluorooctane sulfonic acid results in increased DNA hypomethylation, in Bone Marrow, Mesenchymal Stem Cells (PMID 28011154)
- perfluorooctane sulfonic acid results in decreased DNA methylation, in Blood, Leukocytes (PMID 29795014)
- perfluorooctane sulfonic acid results in decreased DNA methylation, in Trophoblasts, Cell Line, Transformed (PMID 31508952)
- perfluorooctane sulfonic acid results in increased DNA methylation, in Breast, Epithelial Cells, Cell Line (PMID 32700164)
- [Environmental Pollutants results in increased abundance of perfluorooctane sulfonic acid] which affects DNA methylation involved in embryo development, in Placenta (PMID 32653021)
- [[Fluorocarbons results in increased abundance of perfluorooctane sulfonic acid] which affects epigenetic regulation of gene expression] which affects DNA methylation on cytosine within a CG sequence, in Placenta (PMID 39862910)
- perfluorooctane sulfonic acid affects DNA methylation on cytosine within a CG sequence, in Fetal Blood (PMID 33356526)
- perfluorooctane sulfonic acid affects DNA methylation on cytosine within a CG sequence, in Fetal Blood, Blood Cells (PMID 35266797)
- perfluorooctane sulfonic acid affects DNA methylation on cytosine within a CG sequence, in Serum, Leukocytes (PMID 35266797)
- perfluorooctane sulfonic acid results in decreased embryonic body morphogenesis, in Embryoid Bodies (PMID 34134420)
- [perfluorooctanoic acid co-treated with perfluorooctane sulfonic acid co-treated with Dichlorodiphenyl Dichloroethylene co-treated with 2,4,5,2',4',5'-hexachlorobiphenyl co-treated with Hexachlorobenzene] results in decreased establishment of endothelial barrier, in Ovary, Cell Line, Tumor, Spheroids, Cellular (PMID 33571556)
- [bisphenol A co-treated with 2,4,5,2',4',5'-hexachlorobiphenyl co-treated with Benzo(a)pyrene co-treated with perfluorooctane sulfonic acid] affects estrogen metabolic process, in Granulosa Cells, Cell Line (PMID 34929288)
- [[bisphenol A co-treated with 2,4,5,2',4',5'-hexachlorobiphenyl co-treated with Benzo(a)pyrene co-treated with perfluorooctane sulfonic acid] affects estrogen metabolic process] which results in decreased abundance of Estradiol, in Granulosa Cells, Cell Line (PMID 34929288)
- [[perfluorooctane sulfonic acid co-treated with perfluorooctanoic acid co-treated with perfluorohexanoic acid] results in increased exosomal secretion] which results in increased miRNA transport, in Liver, Hep G2 Cells, Extracellular Vesicles (PMID 37851381)
- [perfluorooctane sulfonic acid affects mitotic cell cycle process] which results in decreased G0 to G1 transition, in Breast, Epithelial Cells, Cell Line (PMID 32700164)
- [perfluorooctane sulfonic acid affects mitotic cell cycle process] which results in increased G2/M transition of mitotic cell cycle, in Breast, Epithelial Cells, Cell Line (PMID 32700164)
- perfluorooctane sulfonic acid results in decreased glomerular filtration, in Kidney (PMID 23482063, 26590127)
- acadesine inhibits the reaction [[[perfluorooctane sulfonic acid results in increased gluconeogenesis] which results in increased chemical synthesis of Glucose] which affects glucose homeostasis], in Hep G2 Cells (PMID 33844015)
- [perfluorooctane sulfonic acid inhibits the reaction [[Metformin results in decreased gluconeogenesis] which results in decreased chemical synthesis of Glucose]] which affects glucose homeostasis, in Hep G2 Cells (PMID 33844015)
- [perfluorooctane sulfonic acid promotes the reaction [[Glucagon results in increased gluconeogenesis] which results in increased chemical synthesis of Glucose]] which affects glucose homeostasis, in Hep G2 Cells (PMID 33844015)
- [[perfluorooctane sulfonic acid results in increased gluconeogenesis] which results in increased chemical synthesis of Glucose] which affects glucose homeostasis, in Hep G2 Cells (PMID 33844015)
- perfluorooctane sulfonic acid affects glucose homeostasis, in Plasma (PMID 32480407, 32807188)
- [perfluorooctanoic acid co-treated with perfluorooctane sulfonic acid co-treated with Dichlorodiphenyl Dichloroethylene co-treated with 2,4,5,2',4',5'-hexachlorobiphenyl co-treated with Hexachlorobenzene] results in decreased glucose import, in Granulosa Cells, Cell Line, Transformed (PMID 34311058)
